A compound

Properties
Formula: C28H40O8
Exact mass: 504.2723
Mol weight: 504.61

Reactions
this compound + H2O <=> Phorbol 13-butanoate + Butanoic acid (R04119, EC 3.1.1.51)

Classification
Lipids > PR  Prenol lipids > PR01 Isoprenoids > PR0104 C20 isoprenoids (diterpenes) > PR010433 Tigliane and ingenane diterpenoids

The compound described above: Phorbol 12,13-dibutanoate
KEGG compound C03634
Also called: Phorbol-12,13-dibutyrate

Cross-references
CAS: 37558-16-0
PubChem: 6417
PDB-CCD: WTS[PDBj]
NIKKAJI: J246.188I
